The Ziapin2-mediated Photostimulation of Excitation-Contraction Coupling (ZP-ECC) Family (TC 1.D.288)
============================================================

Transporter Classification Database family. Class 1: Channels/Pores; subclass 1.D: Non-Ribosomally Synthesized Channels.

The Ziapin2-mediated Photostimulation of Excitation-Contraction Coupling (ZP-ECC) Family A report reveals a role of stretch-activated channels in light-generated action potentials mediated by an intramembrane molecular photoswitch (Florindi et al. 2024). Ziapin2, a newly synthesized azobenzene compound, is an efficient tool for light-driven modulation of excitation-contraction coupling (ECC) in human-induced pluripotent stem cell-derived cardiomyocytes. Ziapin2 can photomodulate cardiac ECC in mature AMVMs without affecting the main transporters and receptors located within the sarcolemma. A connection was established between Ziapin2-induced membrane thickness modulation and light-generated action potentials (Florindi et al. 2024).